perillyl alcohol
Danio rerio, Comparative Toxicogenomics Database, MeSH C032208

Perillyl alcohol results in increased expression of mRNA:
- fbxo32 (PMID 19406843)

Perillyl alcohol results in increased expression of protein:
- fbxo32 (PMID 19406843)
